Prolactin signaling and Stat5
Prolactin signaling and Stat5: going their own separate ways?. Cathrin Brisken, et al. Breast Cancer Res. 2002;4(6):209-212. PMC137942, F1

Interdependence of prolactin receptor (PrlR) and signal transducer and activator of transcription 5 (Stat5) signaling. (a) The 'classical' PrlR-Jak2-Stat5 pathway contributes to alveolar development. (b) Alternative routes to activate Stat5 are required for alveologenesis. (c) Potential contribution of multiple PrlR-dependent pathways to the proliferative response to estrogen and progesterone. PI-3K, PI 3-kinase; MAPK, mitogen-activated protein kinase.

Automatic matches of the figure's words to Homo sapiens gene names (unchecked): MAPK1, MAPK8, ERBB4, PIK3CA, MAPK14, JAK2, MAPK11, PIK3R3, MAPK9, MAPK12, PIK3R4, PIK3CD, MAPK3, PIK3CB, PIK3R6, MAPK10, STAT5A, MAPK13, PIK3CG, STAT5B, PIK3R5
